Curated chemical-gene interactions, Comparative Toxicogenomics Database
Organism: Mus musculus

Interactions in context:
- ABCB1A protein affects the susceptibility to the compound (PMID 15502009)
- ABCB1A protein results in increased export of the compound (PMID 16118767)
- ABCB1A protein results in increased transport of the compound (PMID 22691713)
- ABCB1B protein affects the susceptibility to the compound (PMID 15502009)

Effects on cell and tissue processes:
- [Dronabinol results in increased xenobiotic transport across blood-brain barrier] which results in decreased abundance of the compound, in Brain (PMID 28272498)
- [Dronabinol results in increased xenobiotic transport across blood-brain barrier] which results in increased abundance of the compound, in Plasma (PMID 28272498)

Compound: Paliperidone Palmitate (MeSH D000068882)
